Ortholog: TBP-interacting protein
KEGG ortholog K07472
Symbol: TIP49

## Functional classification
KEGG Orthology (KO) > Not Included in Pathway or Brite > Unclassified: genetic information processing > Replication and repair

## Cross-references
COG: COG1224
